Pathway: protoheme biosynthesis
Organism: Xanthomonas citri pv. citri (strain 306)

Class: Porphyrin-containing compound metabolism

Sub-pathway: protoheme from protoporphyrin-IX
Step 1 of 1: Ferrochelatase, gene hemH (XAC4220), UniProt Q8PEX0, EC 4.98.1.1
  heme b + 2 H(+) = protoporphyrin IX + Fe(2+) [RHEA:22584]
  Location: Cytoplasm
  Function: Catalyzes the ferrous insertion into protoporphyrin IX.
  Evidence for the pathway: by sequence model
